MNXR206235: reaction in the MetaNetX namespace

Reaction: 1-Eicosatrienoylglycerophosphocholine (Delta 11, 14, 17) [side 1] + H(+) [side 2] + ADP [side 2] + phosphate [side 2] = 1-Eicosatrienoylglycerophosphocholine (Delta 11, 14, 17) [side 2] + ATP [side 2] + H2O [side 2]
Mass and charge balanced. Transport between compartments.
Compounds:
- 1-Eicosatrienoylglycerophosphocholine (Delta 11, 14, 17) (MNXM1560703; vmhM:pcholet_hs), C28H53NO7P, charge 1, SMILES CCC=CCC=CCC=CCCCCCCCCCC(=O)OCC(O)COP(=O)(O)OCC[N+](C)(C)C
- H(+) (MNXM1; mnx:PROTON), H, charge 1, SMILES [H+]
- ADP (MNXM40333; chebi:456216), C10H12N5O10P2, charge -3, SMILES NC1=NC=NC2=C1N=CN2[C@@H]1O[C@H](COP(=O)([O-])OP(=O)([O-])[O-])[C@@H](O)[C@H]1O
- phosphate (MNXM9; chebi:43474), HO4P, charge -2, SMILES [H]OP(=O)([O-])[O-]
- ATP (MNXM3; chebi:30616), C10H12N5O13P3, charge -4, SMILES NC1=NC=NC2=C1N=CN2[C@@H]1O[C@H](COP(=O)([O-])OP(=O)([O-])OP(=O)([O-])[O-])[C@@H](O)[C@H]1O
- H2O (WATER; mnx:WATER), H2O, charge 0, SMILES [H]O[H]

The same reaction in each source database:
- VMH PCHOLET_HSABCt: Water [cytosol] + ATP [cytosol] + 1-Eicosatrienoylglycerophosphocholine (Delta 11, 14, 17) [cytosol] => h [cytosol] + ADP [cytosol] + hydrogenphosphate [cytosol] + 1-Eicosatrienoylglycerophosphocholine (Delta 11, 14, 17) [extracellular]
